COL1A2: innate immunity interactions
Curated in InnateDB. Organism: Homo sapiens.

- COL1A2 interacts with HDAC2 (transcriptional regulation; COL1A2 dna). affinity chromatography technology, embryonic kidney cell line, PMID 19465385; chromatin immunoprecipitation assays, embryonic kidney cell line, PMID 19465385
- COL1A2 interacts with IRF1 (physical association; COL1A2 dna). chromatin immunoprecipitation assays, fibroblast, lung fibroblast cell line, PMID 16091368; unspecified method, PMID 16091368
- COL1A2 interacts with IRF2 (physical association; COL1A2 dna). chromatin immunoprecipitation assays, fibroblast, lung fibroblast cell line, PMID 16091368; unspecified method, PMID 16091368
- COL1A2 interacts with RFX5 (physical association; COL1A2 dna). affinity chromatography technology, embryonic kidney cell line, PMID 19465385; chromatin immunoprecipitation assays, embryonic kidney cell line, PMID 19465385
- COL1A2 interacts with RFXANK (transcriptional regulation; COL1A2 dna). affinity chromatography technology, embryonic kidney cell line, PMID 19465385; chromatin immunoprecipitation assays, embryonic kidney cell line, PMID 19465385
- GATA4 interacts with COL1A2 (physical association; COL1A2 dna). chromatin immunoprecipitation assays, fibroblast, lung fibroblast cell line, PMID 16091368; unspecified method, PMID 16091368; unspecified method, PMID 15982862